Purine and Pyrimidine Biosynthesis in Escherichia coli BL21(DE3)
Subsystem of iEC1356_Bl21DE3, a genome-scale metabolic model of Escherichia coli BL21(DE3). It holds 25 reactions and 22 genes.
The model file names no subsystems; reactions are grouped by the subsystem or pathway that their identifiers have in BiGG, VMH, KEGG or MetaCyc, so a group may be only a fragment of its pathway.

1. Phosphoribosylaminoimidazole carboxylase (mutase rxn) (AIRC3), EC 5.4.99.18
   5-amino-1-(5-phospho-D-ribosyl)imidazole-4-carboxylate ⇌ 5-phosphoribosyl-5-carboxyaminoimidazole  (cytosol)
   Genes: ECD_RS02460
   Rhea 13194, 13196; KEGG R07405; MetaNetX MNXR95645

2. Aspartate carbamoyltransferase (ASPCT), EC 2.1.3.2
   L-Aspartate + Carbamoyl phosphate → N-Carbamoyl-L-aspartate + H+ + Phosphate  (cytosol)
   Genes: (ECD_RS21650 and ECD_RS21655) or ECD_RS21655
   Rhea 20015, 20014; KEGG R01397; MetaNetX MNXR96080

3. Dihydroorotase (DHORTS), EC 3.5.2.3
   (S)-Dihydroorotate + H2O ⇌ N-Carbamoyl-L-aspartate + H+  (cytosol)
   Genes: ECD_RS05650
   Rhea 24296, 24298; KEGG R01993; MetaNetX MNXR97428

4. Dihydoorotic acid dehydrogenase (quinone8) (DHORD2)
   (S)-Dihydroorotate + Ubiquinone-8 → Orotate + Ubiquinol-8  (cytosol)
   Genes: ECD_RS05035
   Rhea 28689, 28688; MetaNetX MNXR97418

5. Orotate phosphoribosyltransferase (ORPT), EC 2.4.2.10
   Orotidine 5'-phosphate + Diphosphate ⇌ Orotate + 5-Phospho-alpha-D-ribose 1-diphosphate  (cytosol)
   Genes: ECD_RS18285
   Rhea 10381, 10383; KEGG R01870; MetaNetX MNXR102231

6. Glutamine phosphoribosyldiphosphate amidotransferase (GLUPRT), EC 2.4.2.14
   L-Glutamine + H2O + 5-Phospho-alpha-D-ribose 1-diphosphate → L-Glutamate + Diphosphate + 5-Phospho-beta-D-ribosylamine  (cytosol)
   Genes: ECD_RS11600
   Rhea 14905, 14908; KEGG R01072; MetaNetX MNXR100287

7. Phosphoribosylglycinamide synthase (PRAGSr), EC 6.3.4.13
   ATP + Glycine + 5-Phospho-beta-D-ribosylamine ⇌ ADP + N1-(5-Phospho-D-ribosyl)glycinamide + H+ + Phosphate  (cytosol)
   Genes: ECD_RS20390
   KEGG R04144; MetaNetX MNXR103139

8. GAR transformylase-T (GART), EC 2.1.2.-
   ATP + Formate + N1-(5-Phospho-D-ribosyl)glycinamide → ADP + N2-Formyl-N1-(5-phospho-D-ribosyl)glycinamide + H+ + Phosphate  (cytosol)
   Genes: ECD_RS09575
   Rhea 24830, 24832; KEGG R06974; MetaNetX MNXR100042

9. Phosphoribosylglycinamide formyltransferase (GARFT), EC 2.1.2.2
   10-Formyltetrahydrofolate + N1-(5-Phospho-D-ribosyl)glycinamide ⇌ N2-Formyl-N1-(5-phospho-D-ribosyl)glycinamide + H+ + 5,6,7,8-Tetrahydrofolate  (cytosol)
   Genes: ECD_RS12430
   Rhea 15053, 15054; KEGG R04325; MetaNetX MNXR99623

10. Phosphoribosylformylglycinamidine synthase (PRFGS), EC 6.3.5.3
   ATP + N2-Formyl-N1-(5-phospho-D-ribosyl)glycinamide + L-Glutamine + H2O → ADP + 2-(Formamido)-N1-(5-phospho-D-ribosyl)acetamidine + L-Glutamate + H+ + Phosphate  (cytosol)
   Genes: ECD_RS12730
   Rhea 17132, 17129; MetaNetX MNXR138721

11. Phosphoribosylaminoimidazole synthase (PRAIS), EC 6.3.3.1
   ATP + 2-(Formamido)-N1-(5-phospho-D-ribosyl)acetamidine → ADP + 5-amino-1-(5-phospho-D-ribosyl)imidazole + 2 H+ + Phosphate  (cytosol)
   Genes: ECD_RS12425
   Rhea 23033, 23032; MetaNetX MNXR138720

12. Phosphoribosylaminoimidazole carboxylase (AIRC2), EC 6.3.4.18
   5-amino-1-(5-phospho-D-ribosyl)imidazole + ATP + Bicarbonate → 5-phosphoribosyl-5-carboxyaminoimidazole + ADP + H+ + Phosphate  (cytosol)
   Genes: ECD_RS02455
   Rhea 19318, 19320; MetaNetX MNXR95644

13. Phosphoribosylaminoimidazolecarboxamide formyltransferase (AICART), EC 2.1.2.3
   10-Formyltetrahydrofolate + 5-Amino-1-(5-Phospho-D-ribosyl)imidazole-4-carboxamide ⇌ 5-Formamido-1-(5-phospho-D-ribosyl)imidazole-4-carboxamide + 5,6,7,8-Tetrahydrofolate  (cytosol)
   Genes: ECD_RS20395
   Rhea 22192, 22193; KEGG R04560; MetaNetX MNXR95639

14. IMP cyclohydrolase (IMPC), EC 2.1.2.3, 3.5.4.10
   H2O + IMP ⇌ 5-Formamido-1-(5-phospho-D-ribosyl)imidazole-4-carboxamide  (cytosol)
   Genes: ECD_RS20395
   Rhea 18446, 18445; KEGG R01127; MetaNetX MNXR100783

15. Dihydroorotic acid (menaquinone-8) (DHORD5)
   (S)-Dihydroorotate + Menaquinone 8 → Menaquinol 8 + Orotate  (cytosol)
   Genes: ECD_RS05035
   Rhea 29200, 29201; MetaNetX MNXR97421

16. CTP synthase (glutamine) (CTPS2), EC 6.3.4.2
   ATP + L-Glutamine + H2O + UTP → ADP + CTP + L-Glutamate + 2 H+ + Phosphate  (cytosol)
   Genes: pyrG [ECD_RS13690]
   Rhea 26427, 26429; KEGG R00573; MetaNetX MNXR96945

17. Orotidine-5'-phosphate decarboxylase (OMPDC), EC 4.1.1.23
   H+ + Orotidine 5'-phosphate → CO2 + UMP  (cytosol)
   Genes: ECD_RS06720
   Rhea 11597, 11599; KEGG R00965; MetaNetX MNXR102190

18. Phosphoribosylaminoimidazolesuccinocarboxamide synthase (PRASCSi), EC 6.3.2.6
   5-amino-1-(5-phospho-D-ribosyl)imidazole-4-carboxylate + L-Aspartate + ATP → (S)-2-[5-Amino-1-(5-phospho-D-ribosyl)imidazole-4-carboxamido]succinate + ADP + H+ + Phosphate  (cytosol)
   Genes: ECD_RS12305
   Rhea 22631, 22628; KEGG R04591; MetaNetX MNXR108987

19. Adenylosuccinate lyase (ADSL2r), EC 4.3.2.2
   (S)-2-[5-Amino-1-(5-phospho-D-ribosyl)imidazole-4-carboxamido]succinate ⇌ 5-Amino-1-(5-Phospho-D-ribosyl)imidazole-4-carboxamide + Fumarate  (cytosol)
   Genes: ECD_RS06010
   Rhea 23920, 23923; KEGG R04559; MetaNetX MNXR108966

20. Adenylsuccinate lyase (ADSL1r), EC 4.3.2.2
   N6-(1,2-Dicarboxyethyl)-AMP ⇌ AMP + Fumarate  (cytosol)
   Genes: ECD_RS06010
   Rhea 16854, 16853; KEGG R01083; MetaNetX MNXR95493

21. Fumarate dependent DHORD (DHORDfum), EC 1.3.98.1
   (S)-Dihydroorotate + Fumarate → Orotate + Succinate  (cytosol)
   Rhea 30059, 30060; KEGG R01867; MetaNetX MNXR97425

22. Adenylosuccinate synthase (ADSS), EC 6.3.4.4
   L-Aspartate + GTP + IMP → N6-(1,2-Dicarboxyethyl)-AMP + GDP + 2 H+ + Phosphate  (cytosol)
   Genes: ECD_RS21305
   Rhea 15755, 15756; KEGG R01135; MetaNetX MNXR95495

23. GMP reductase (GMPR), EC 1.7.1.7
   GMP + 2 H+ + NADPH → IMP + NADP+ + Ammonium  (cytosol)
   Genes: ECD_RS00545
   Rhea 17186, 17188; KEGG R01134; MetaNetX MNXR100382

24. IMP dehydrogenase (IMPD), EC 1.1.1.205
   H2O + IMP + NAD+ → H+ + NADH + Xanthosine 5'-phosphate  (cytosol)
   Genes: ECD_RS12475
   Rhea 11711, 11710; KEGG R01130; MetaNetX MNXR100830

25. GMP synthase (GMPS2), EC 6.3.5.2
   ATP + L-Glutamine + H2O + Xanthosine 5'-phosphate → AMP + L-Glutamate + GMP + 2 H+ + Diphosphate  (cytosol)
   Genes: ECD_RS12470
   Rhea 11680, 11682; KEGG R01231; MetaNetX MNXR100384